Reaction catalysed:
- (2E,6E,10E)-geranylgeranyl diphosphate = (13E)-labda-7,13-dien-15-yl diphosphate
Rhea reactions: (2E,6E,10E)-geranylgeranyl diphosphate = (13E)-labda-7,13-dien-15-yl diphosphate (RHEA:54692)
Cofactors recorded on its proteins: Mg(2+) (1)

Swiss-Prot proteins (1 in 1 organisms):
- Streptomyces clavuligerus: SCLAV_p0490 (D5SJ87)

This is EC 5.5.1.30, labda-7,13-dienyl diphosphate synthase.
Class: Isomerases (EC 5.-.-.-) > Intramolecular lyases (EC 5.5.-.-) > Intramolecular lyases (EC 5.5.1.-)
Comments:
- Isolated from the bacterium Streptomyces clavuligerus.
